A KEGG ortholog group

Name of this ortholog: transmembrane protein 170A
KEGG ortholog K28442
Symbol: TMEM170A

Genes in model organisms:
  Homo sapiens (human): TMEM170A
  Drosophila melanogaster (fruit fly): CG12341
  Rattus norvegicus (rat): Tmem170a
